Pathway figure: First genomic insights into members of a candidate bacterial phylum responsible for wastewater bulking
Paper: First genomic insights into members of a candidate bacterial phylum responsible for wastewater bulking. Yuji Sekiguchi, et al. PeerJ. 2015;3:e740. PMC4312070, F4

Caption: Gray indicates elements common to both genomes, while orange and green show elements specific to UASB14 and UASB270, respectively. Both filament types have the genes necessary to produce acetate, ethanol, lactate, and hydrogen (and possibly propionate) as fermentative end products, likely generating energy through the glycolytic Embden-Meyerhof-Parnas (EMP) pathway and the fermentation of amino acids and sugars. Abbreviations: ETF, electron transfer flavoprotein; Fd-ox and Fd-red, oxidized and reduced ferredoxin, respectively; UQ, ubiquinone.
